Curated chemical-gene interactions, Comparative Toxicogenomics Database
Organism: Homo sapiens

The compound results in increased expression of mRNA:
- CALR, EDEM1, HERPUD1, HSPA5, PPP1R15A, XBP1 (PMID 27587023)
- BAX, BID, CASP3, CASP9 (PMID 34175401)
- GCLC, HMOX1, NQO1 (PMID 30196486)
- SLC4A2, SLC4A3 (PMID 22576912)
- ATF4 (PMID 25425213)
- LAMA5 (PMID 27206737)
- TNF (PMID 9618283)

The compound results in decreased expression of mRNA:
- BCL2, BCL2L1, MIR130A, MIR200A, MIR21, MIR224 (PMID 34175401)
- CASP3, TNF (PMID 31823256)
- DDIT3, SYVN1 (PMID 27587023)

The compound results in increased expression of protein:
- CSF2, CSF3, FGF7, TGFB1 (PMID 27206737)
- ATF4, HSPA5 (PMID 25425213)
- PPP1R15A (PMID 27587023)

The compound affects the expression of mRNA:
- DES, MYH1, MYOD1, MYOG (PMID 25637568)
- FN1 (PMID 27206737)
- NFKB1 (PMID 31823256)

The compound results in decreased expression of protein:
- ACTA2, MYOD1 (PMID 25637568)
- DDIT3 (PMID 27587023)

The compound results in decreased activity of protein:
- ARG1 (PMID 21232540)
- CAT (PMID 31823256)

The compound results in increased phosphorylation of protein:
- EIF2S1 (PMID 25425213)

The compound affects the localization of protein:
- NFE2L2 (PMID 30196486)

The compound results in increased secretion of protein:
- TNF (PMID 9618283)

Interactions in context:
- the compound inhibits the reaction [epigallocatechin gallate results in decreased activity of ACE protein] (PMID 28544013)
- the compound results in increased cleavage of and affects the localization of ATF6 protein (PMID 27587023)
- the compound inhibits the reaction [Formaldehyde results in increased expression of CASP3 mRNA] (PMID 31823256)
- the compound affects the reaction [Formaldehyde results in decreased activity of CAT protein] (PMID 31823256)
- the compound affects the reaction [Formaldehyde results in increased expression of NFKB1 mRNA] (PMID 31823256)
- the compound inhibits the reaction [Formaldehyde results in increased expression of TNF mRNA] (PMID 31823256)
- the compound inhibits the reaction [Lipopolysaccharides results in increased expression of TNF mRNA] (PMID 18755394)
- the compound inhibits the reaction [Lipopolysaccharides results in increased secretion of TNF protein] (PMID 18755394)

Effects on cell and tissue processes:
- the compound results in increased apoptotic process, in Ovary, Cell Line, Tumor (PMID 34175401)
- the compound results in decreased cell chemotaxis, in Ovary, Cell Line, Tumor (PMID 34175401)
- the compound results in decreased cell population proliferation, in Ovary, Cell Line, Tumor (PMID 34175401)
- the compound results in increased cell population proliferation, in Foreskin, Dermis, Fibroblasts, Cells, Cultured (PMID 27206737)
- the compound results in increased cell population proliferation, in Human Umbilical Vein Endothelial Cells (PMID 27206737)
- the compound results in increased cell population proliferation, in Keratinocytes, Cell Line (PMID 27206737)
- the compound inhibits the reaction [Formaldehyde results in decreased cellular metabolic process], in A549 Cells (PMID 31823256)
- the compound results in decreased cellular metabolic process, in A549 Cells (PMID 31823256)
- the compound results in decreased cellular metabolic process, in Ovary, Cell Line, Tumor (PMID 34175401)
- the compound affects detection of oxidative stress, in Ovary, Cell Line, Tumor (PMID 34175401)
- the compound inhibits the reaction [[Formaldehyde affects glutathione metabolic process] which results in decreased abundance of Glutathione], in A549 Cells (PMID 31823256)
- the compound inhibits the reaction [[Formaldehyde affects lipid catabolic process] which results in increased abundance of Malondialdehyde], in A549 Cells (PMID 31823256)
- the compound results in increased muscle cell differentiation, in Adipose Tissue, White, Adult Stem Cells, Cells, Cultured (PMID 25637568)
- the compound results in increased negative regulation of cell death, in Adipose Tissue, White, Adult Stem Cells, Cells, Cultured (PMID 25637568)
- the compound affects nitric oxide metabolic process, in A549 Cells (PMID 31823256)
- [the compound affects nitric oxide metabolic process] which results in increased abundance of Nitric Oxide, in A549 Cells (PMID 31823256)
- [Formaldehyde co-treated with the compound] affects nitric oxide metabolic process, in A549 Cells (PMID 31823256)
- [[Formaldehyde co-treated with the compound] affects nitric oxide metabolic process] which results in increased abundance of Nitric Oxide, in A549 Cells (PMID 31823256)
- the compound results in decreased positive regulation of cell population proliferation, in Prostate, Cell Line, Tumor (PMID 27587023)
- the compound results in increased positive regulation of protein import into nucleus, in Prostate, Cell Line, Tumor (PMID 27587023)
- [the compound results in increased positive regulation of protein import into nucleus] which affects the localization of ATF6 protein, in Prostate, Cell Line, Tumor (PMID 27587023)
- the compound results in decreased positive regulation of translation, in Prostate, Cell Line, Tumor (PMID 27587023)
- the compound results in increased response to endoplasmic reticulum stress, in Prostate, Cell Line, Tumor (PMID 25425213)
- the compound results in increased stress granule assembly, in Prostate, Cell Line, Tumor (PMID 25425213)
- the compound results in decreased tube formation, in Human Umbilical Vein Endothelial Cells (PMID 27206737)
- the compound results in decreased wound healing, spreading of cells, in Ovary, Cell Line, Tumor (PMID 34175401)
- the compound results in increased wound healing, spreading of cells, in Foreskin, Dermis, Fibroblasts, Cells, Cultured (PMID 27206737)
- the compound results in increased wound healing, spreading of cells, in Keratinocytes, Cell Line (PMID 27206737)

Compound: boric acid (MeSH C032688)
